D-fructose (Homo sapiens): relations recorded in Recon X
These relations were computed from reaction records, so a cited paper may support only one of the underlying steps.

D-fructose is produced from D-glucitol [PMID 14965227]; Maltohexaose [PMID 385176, 890964, 8528071]; Maltotetraose [PMID 385176, 890964, 8528071]; maltoheptaose [PMID 385176, 890964, 8528071]; maltopentaose [PMID 385176, 890964, 8528071]; sucrose [PMID 807575, 1560017, 3143729, 3800897, 3897250].
D-fructose is used to produce D-fructose 6-phosphate(2-) [PMID 7061426, 7150652, 8717435, 16906315]; IDP(3-) [PMID 7061426, 7150652, 8717435, 16906315]; Maltohexaose [PMID 385176, 890964, 8528071]; Maltotetraose [PMID 385176, 890964, 8528071]; dADP(3-) [PMID 7061426, 7150652, 8717435, 16906315]; keto-D-fructose 1-phosphate; maltoheptaose [PMID 385176, 890964, 8528071]; maltopentaose [PMID 385176, 890964, 8528071].
D-fructose reacts with ITP(3-) [PMID 7061426, 7150652, 8717435, 16906315]; Maltohexaose [PMID 385176, 890964, 8528071]; Maltononaose [PMID 890964, 8528071]; Maltotetraose [PMID 385176, 890964, 8528071]; alpha-maltotriose [PMID 385176, 890964, 8528071]; dATP(4-) [PMID 7061426, 7150652, 8717435, 16906315]; maltopentaose [PMID 385176, 890964, 8528071].